MNXR185838: reaction in the MetaNetX namespace

Reaction: ellagic acid (MNXM17482) + H2O (WATER) = H(+) (MNXM1) + 3,4,8,9,10-pentahydroxy-6-oxobenzo[c]chromene-1-carboxylate (MNXM818759)
Mass and charge balanced.

The same reaction in each source database:
- MetaCyc RXN-19212: ellagic acid + H2O => 3,4,8,9,10-pentahydroxy-6-oxobenzo[c]chromene-1-carboxylate + H+
- ModelSEED rxn44629: H2O + Ellagic acid = 3,4,8,9,10-pentahydroxy-6-oxobenzo[c]chromene-1-carboxylate
